antitoxin Phd
KEGG ortholog K19165
Symbol: phd

Functional classification:
KEGG Orthology (KO) > Brite Hierarchies > Protein families: signaling and cellular processes > Prokaryotic defense system
Prokaryotic defense system > Toxin-antitoxin system (TA system) > Type II TA system > Doc-Phd

Cross-references:
COG: COG2161
GO: 0097351

References:
Zhao X and Magnuson RD. Percolation of the phd repressor-operator interface. J Bacteriol 187:1901-12 (2005) doi:10.1128/JB.187.6.1901-1912.2005
